UBXN2A
Organism: Homo sapiens
Identifier: P68543
Protein name: UBX domain-containing protein 2A

Regulation collected from pathway and interaction resources:
1. Binding partners, no direction known: UBXN6 [HINT, HuRI, IntAct; PMID 33961781, 32296183]; VCP [HINT, HuRI, IntAct, Lit-BM-17; PMID 27762274, 29997244, 33961781, 35271311, 21900206, 32296183, 32814053, 18775313, 23443559, 26389662]

Intercellular roles and location: intracellular